Regulator: TAF1L (TATA-box binding protein associated factor 1 like)
Species: Homo sapiens
Database: CollecTRI2
Regulator class: DNA-binding transcription factor
Content: signed links from curated resources and from text mining of abstracts (ExTRI2); counts in brackets are statements of an increase or a decrease

Activated targets (3):
- AKT1 (AKT serine/threonine kinase 1): ExTRI2; PMID 30854104
- MYC (MYC proto-oncogene, bHLH transcription factor): ExTRI2; PMID 30854104
- TAF1 (TATA-box binding protein associated factor 1): ExTRI2; PMID 12217962
